Organism: Chlamydia pneumoniae (Chlamydophila pneumoniae)

Sub-pathway: AMP from ADP
Step 1 of 1: Adenylate kinase, gene adk (CPn_0244), UniProt Q9Z8U0, EC 2.7.4.3
  AMP + ATP = 2 ADP [RHEA:12973]
  Location: Cytoplasm
  Function: Catalyzes the reversible transfer of the terminal phosphate group between ATP and AMP. Plays an important role in cellular energy homeostasis and in adenine nucleotide metabolism.
  Evidence for the pathway: by sequence model

Pathway: AMP biosynthesis via salvage pathway (purine metabolism) in Chlamydia pneumoniae (Chlamydophila pneumoniae).
